Ligand: compound 22 [PMID: 29902723]
Type: synthetic organic

Targets:
GPR18 [GPR18] (antagonist, selective; pIC50 5.9; human; PMID 29902723)
GPR55 [GPR55] (antagonist, selective; pIC50 5.4; human; PMID 29902723)